EC 2.4.1.133: xylosylprotein 4-beta-galactosyltransferase

Other names: galactosyltransferase I; UDP-D-galactose:D-xylose galactosyltransferase; UDP-D-galactose:xylose galactosyltransferase; uridine diphosphogalactose-xylose galactosyltransferase
Class: Transferases (EC 2.-.-.-) > Glycosyltransferases (EC 2.4.-.-) > Hexosyltransferases (EC 2.4.1.-)
Reaction catalysed:
- 3-O-(beta-D-xylosyl)-L-seryl-[protein] + UDP-alpha-D-galactose = 3-O-(beta-D-galactosyl-(1->4)-beta-D-xylosyl)-L-seryl-[protein] + UDP + H(+)
Rhea reactions: 3-O-(beta-D-xylosyl)-L-seryl-[protein] + UDP-alpha-D-galactose = 3-O-(beta-D-galactosyl-(1->4)-beta-D-xylosyl)-L-seryl-[protein] + UDP + H(+) (RHEA:15297)
Comments:
- Involved in the biosynthesis of the linkage region of glycosaminoglycan chains as part of proteoglycan biosynthesis (chondroitin, dermatan and heparan sulfates).
Cofactors recorded on its proteins: Mn(2+) (4)
Pathways recorded on its proteins:
- Protein modification; protein glycosylation (4)

Swiss-Prot proteins (4 in 4 organisms):
- Caenorhabditis elegans: sqv-3 (P34548)
- Drosophila melanogaster (Fruit fly): beta4GalT7 (Q9VBZ9)
- Homo sapiens (Human): B4GALT7 (Q9UBV7)
- Mus musculus (Mouse): B4galt7 (Q8R087)
